SynGO synapse annotation of Kcnj6
GO-CAM causal activity model. Organism: Mus musculus.
Rationale: Figure 7: EM of immunoperoxidase labeled Girk2 (KCNJ6) showed both pre- and post-synaptic localization. "Electron micrographs of the distal part of the stratum radiatum of the hippocampal CA1 region showing colocalization for Rgs7 or Gβ5 (GNB5) with Girk2 (KCNJ6), as detected using a pre-embedding immunogold method. Labelling is shown with immunogold for the Rgs7 or Gβ5, and with immunoperoxidase for the Girk2 subunit. Postsynaptically, Rgs7 (panel A) or Gβ5 (panel B) were seen in dendritic spines (s) of presumed pyramidal cells immunopositive for Girk2. Presynaptically, Rgs7 (panel C) or Gβ5 (panel D) were detected in Girk2-positive axon terminal (at) establishing asymmetrical contact with a dendritic spine (s).". Experimental description: M&M: "Six young adult (P30) OF-1 mice obtained from the Animal House Facility at the School of Medicine of the University of Castilla-La Mancha were used in immunohistochemical experiments at the light and electron microscopic level." "The detailed characterization of the polyclonal Girk2 antibody has been described elsewhere (Aguado et al., 2008; Fernández-Alacid et al., 2009)." PMID:18088366 PMID:19558451
Gene products: Kcnj6

Annotated activities:
1. activity of Kcnj6 [electron microscopy, immunodetection assay: PMID 23804514]
   occurs in: postsynapse (part of hippocampal formation) [PMID 23804514]